# Coro1b (coronin, actin binding protein 1B)

Organism: Mus musculus
Source: PhosphoSitePlus regulatory sites

Modified sites with a known effect (1):
- S2 phosphorylation: ______MsFRKVVRQ | function: intracellular localization | process: exocytosis, altered; cytoskeletal reorganization | note: inhibits MC (mast cells) degranulation | PMID 21844203

Protein type: Actin-binding; Motility/polarity/chemotaxis
UniProt: Q9WUM3
